Reaction: N-(sulfonatooxy)prop-2-enimidothioate sulfate/sulfur-lyase (nitrile-forming)
KEGG reaction R13796

Equation:
N-(Sulfonatooxy)prop-2-enimidothioate <=> 3-Butenylnitrile + Sulfate + Sulfur

Substrate-product pairs:
  N-(Sulfonatooxy)prop-2-enimidothioate / 3-Butenylnitrile (RC03628)

Pathways:
  Glucosinolate metabolism (map00966)

Orthologs:
  thiohydroximate-O-sulfate sulfate/sulfur-lyase (nitrile-forming) (NSP, K26380): Arabidopsis NSP2, NSP3, NSP1, NSP4, NSP5

References:
  Kong XY et al. Characterization of recombinant nitrile-specifier proteins (NSPs) of Arabidopsis  thaliana: dependency on Fe(II) ions and the effect of glucosinolate substrate and  reaction conditions. Phytochemistry 84:7-17 (2012) PMID:22954730
